Relations of Homo sapiens ALYREF in Comparative Toxicogenomics Database, through Pathway Commons
This database curates links between chemicals and genes. Its gene-to-gene pairs are inferred by rule, often only because both genes are linked to the same chemical, so the cited papers may not show a direct effect.

ALYREF has its expression controlled by INS [PMID 28628672]; NAT10 [PMID 35877022].
ALYREF is affected by 3-isobutyl-1-methyl-7H-xanthine [PMID 28628672]; 4,4'-sulfonyldiphenol [PMID 28628672, 34186270]; Bisphenol B [PMID 34186270]; CGP 52608 [PMID 28238834]; FR900359 [PMID 37730182]; Resveratrol [PMID 23557933]; Yessotoxin [PMID 30679557]; atrazine [PMID 22378314]; bisphenol A [PMID 29275510, 33221593]; bisphenol F [PMID 28628672, 34186270]; caffeine [PMID 35688186]; clozapine [PMID 34122009]; coumarin [PMID 35688186]; coumestrol [PMID 19167446]; dexamethasone [PMID 28628672]; dioxygen [PMID 26516004]; indometacin [PMID 28628672]; ivermectin [PMID 32959892]; menadione [PMID 20044591]; nickel atom [PMID 24768652, 25583101]; nickel sulfate [PMID 22714537]; quercetin [PMID 35688186]; ribonucleotide; sodium arsenite [PMID 28595984, 34032870]; sunitinib [PMID 31533062].
ALYREF is affected by troglitazone [PMID 19140230]; valproic acid [PMID 17292431, 25979313, 29154799]; versicolorin A [PMID 32106047].
ALYREF is in a complex with RORA.